Poxvirus-OPG193 interferon gamma decoy receptor (Human-Poxvirus)
GO-CAM causal activity model. Organism: Homo sapiens, Vaccinia virus WR.

Activities:
1. receptor decoy activity, enabled by OPG193 [direct assay: PMID 12124459]
   input: IFNG [PMID 12124459]
   occurs in: extracellular region [PMID 12124459]
   part of: symbiont-mediated suppression of host innate immune response [PMID 12124459]
   directly negatively regulates (-) step 2 (IFNG cytokine activity) [direct assay: PMID 12124459]

2. cytokine activity, enabled by IFNG [direct assay: PMID 16914093]
   occurs in: extracellular region [PMID 16914093]
   part of: type III interferon-mediated signaling pathway [PMID 16914093]
   directly positively regulates (+) step 4 (IFNGR1 type II interferon receptor activity) [direct assay: PMID 16914093]; step 3 (IFNGR2 type II interferon receptor activity) [direct assay: PMID 16914093]

3. type II interferon receptor activity, enabled by IFNGR2 [direct assay: PMID 20015550]
   input: JAK2 [PMID 7514165]
   occurs in: plasma membrane [PMID 20015550]
   part of: type III interferon-mediated signaling pathway [PMID 20015550]

4. type II interferon receptor activity, enabled by IFNGR1 [direct assay: PMID 20015550]
   input: JAK1 [PMID 7514165]
   occurs in: plasma membrane [PMID 20015550]
   part of: type III interferon-mediated signaling pathway [PMID 20015550]

Gene products: IFNG, IFNGR1, IFNGR2, JAK1, JAK2, OPG193